Pathway figure: Total alkaloids from Coptis chinensis Franch ameliorate hyperlipidemia and hepatic steatosis via dual pathway modulation of AMPK/SREBP-1c and PPARA/LXRA in mice
Paper: Total alkaloids from Coptis chinensis Franch ameliorate hyperlipidemia and hepatic steatosis via dual pathway modulation of AMPK/SREBP-1c and PPARα/LXRα in mice. Xiangyang Li, et al. Front Pharmacol. 2025;16(NA). PMC12615409, F8
Candidate Homo sapiens genes, from OCR of the figure and alias matching: HMGCR, FAS, PPARA, LPL, TG

Caption: Proposed dual-pathway regulatory mechanism of TAC demonstrated in mice
